RHEA:37755: a 1-O-(1Z-alkenyl)-sn-glycero-3-phosphoethanolamine + hexadecanoyl-CoA = 1-O-(1Z)-alkenyl-2-hexadecanoyl-sn-glycero-3-phosphoethanolamine + CoA

Left side:
- a 1-O-(1Z-alkenyl)-sn-glycero-3-phosphoethanolamine [1-(Z)-alk-1-enyl-sn-glycero-3-phosphoethanolamine zwitterion]: CHEBI:77288; formula C7H15NO6PR, charge 0; SMILES */C=C\OC[C@@H](O)COP(=O)([O-])OCC[NH3+]
- hexadecanoyl-CoA [palmitoyl-CoA(4−)]: CHEBI:57379; formula C37H62N7O17P3S, charge -4; SMILES CCCCCCCCCCCCCCCC(=O)SCCNC(=O)CCNC(=O)[C@H](O)C(C)(C)COP(=O)([O-])OP(=O)([O-])OC[C@H]1O[C@@H](n2cnc3c(N)ncnc32)[C@H](O)[C@@H]1OP(=O)([O-])[O-]
Right side:
- 1-O-(1Z)-alkenyl-2-hexadecanoyl-sn-glycero-3-phosphoethanolamine [1-(Z)-alk-1-enyl-2-palmitoyl-sn-glycero-3-phosphoethanolamine zwitterion]: CHEBI:77303; formula C23H45NO7PR, charge 0; SMILES */C=C\OC[C@H](COP(=O)([O-])OCC[NH3+])OC(=O)CCCCCCCCCCCCCCC
- CoA [coenzyme A(4−)]: CHEBI:57287; formula C21H32N7O16P3S, charge -4; SMILES CC(C)(COP(=O)([O-])OP(=O)([O-])OC[C@H]1O[C@@H](n2cnc3c(N)ncnc32)[C@H](O)[C@@H]1OP(=O)([O-])[O-])[C@@H](O)C(=O)NCCC(=O)NCCS
Reaction SMILES (left to right): */C=C\OC[C@@H](O)COP(=O)([O-])OCC[NH3+].CCCCCCCCCCCCCCCC(=O)SCCNC(=O)CCNC(=O)[C@H](O)C(C)(C)COP(=O)([O-])OP(=O)([O-])OC[C@H]1O[C@@H](N2C=NC3=C2N=CN=C3N)[C@H](O)[C@@H]1OP(=O)([O-])[O-]>>*/C=C\OC[C@H](COP(=O)([O-])OCC[NH3+])OC(=O)CCCCCCCCCCCCCCC.CC(C)(COP(=O)([O-])OP(=O)([O-])OC[C@H]1O[C@@H](N2C=NC3=C2N=CN=C3N)[C@H](O)[C@@H]1OP(=O)([O-])[O-])[C@@H](O)C(=O)NCCC(=O)NCCS
Status: approved, chemically balanced.
Gene Ontology function: GO:0047166 1-alkenylglycerophosphoethanolamine O-acyltransferase activity
Specific form of: a 1-O-(1Z-alkenyl)-sn-glycero-3-phosphoethanolamine + an acyl-CoA = a 1-O-(1Z-alkenyl)-2-acyl-sn-glycero-3-phosphoethanolamine + CoA (RHEA:16245)

Enzymes curated in Swiss-Prot (2 proteins, 2 organisms):
- Homo sapiens (Human): LPCAT4, Lysophospholipid acyltransferase LPCAT4 (Q643R3; physiological direction left-to-right; experimental; PMID:18458083)
- Mus musculus (Mouse): Lpcat4, Lysophospholipid acyltransferase LPCAT4 (Q6NVG1; physiological direction left-to-right; by similarity)

Literature: PMID:18458083
